MNXR171866: reaction in the MetaNetX namespace

Reaction: (S)-2-methylbutanoate (MNXM1107135) + monacolin J (MNXM158067) + H(+) (MNXM1) = lovastatin (MNXM60387) + H2O (WATER)
Mass and charge balanced.
Compounds:
- (S)-2-methylbutanoate (MNXM1107135; chebi:145932), C5H9O2, charge -1, SMILES CC[C@H](C)C(=O)[O-]
- monacolin J (MNXM158067; chebi:79034), C19H28O4, charge 0, SMILES C[C@H]1C=C2C=C[C@H](C)[C@H](CC[C@@H]3C[C@@H](O)CC(=O)O3)[C@H]2[C@@H](O)C1
- H(+) (MNXM1; mnx:PROTON), H, charge 1, SMILES [H+]
- lovastatin (MNXM60387; chebi:40303), C24H36O5, charge 0, SMILES CC[C@H](C)C(=O)O[C@H]1C[C@@H](C)C=C2C=C[C@H](C)[C@H](CC[C@@H]3C[C@@H](O)CC(=O)O3)[C@H]21
- H2O (WATER; mnx:WATER), H2O, charge 0, SMILES [H]O[H]

The same reaction in each source database:
- Rhea 62748: lovastatin + H2O = monacolin J + (S)-2-methylbutanoate + H(+)
